Ortholog: trehalose dimycolate hydrolase
KEGG ortholog K27308
Symbol: tdmh

## Reactions catalysed
  Trehalose dimycolate + H2O <=> Mycolic acid + Trehalose monomycolate (R13279)

## Pathways
  Mycolic acid biosynthesis (map00074)
  Metabolic pathways (map01100)
  Biosynthesis of secondary metabolites (map01110)

## Cross-references
  COG: COG0400

## References
  Ojha AK et al. Enzymatic hydrolysis of trehalose dimycolate releases free mycolic acids during mycobacterial growth in biofilms. J Biol Chem 285:17380-9 (2010) PMID:20375425
